Compound: Bacteriochlorophyllide e
KEGG compound C21582

[Properties]
- Formula: C31H26MgN4O5(R1)(R2)

[Reactions]
- 7-(Dihydroxymethyl)bacteriochlorophyllide c <=> Bacteriochlorophyllide e + H2O (R11709, EC 1.17.98.2)
- 2 S-Adenosyl-L-methionine + Bacteriochlorophyllide c + H2O <=> Bacteriochlorophyllide e + 2 5'-Deoxyadenosine + 2 L-Methionine (R11710, EC 1.17.98.2)

[Pathways]
- Porphyrin metabolism (map00860)
- Biosynthesis of secondary metabolites (map01110)

[Comment]
- Generic compound in reaction hierarchy
- R1 = ethyl or propyl or isobutyl or neopentyl
- R2 = methyl or ethyl

[Cross-references]
- PubChem: 340125643
